Organism: Homo sapiens

Regulation collected from pathway and interaction resources:
1. Signalling regulators without a cited paper, each inhibits [this gene product]: PRKACA [KEGG]
2. AR (Androgen receptor) regulates transcription of [this gene product] [HTRIdb; PMID 20610535]
3. 444899 acts on [this gene product] [Guide2Pharma; PMID 9687497]

Intercellular roles and location: intracellular, ion channel, peripheral, plasma membrane, receptor, transmembrane, transporter

Target: KCNK2
Identifier: O95069
Protein name: Potassium channel subfamily K member 2